Organism: Homo sapiens
Source: CORUM
Cell line: HEK293 cells
Purification: anti tag coimmunoprecipitation; cosedimentation through density gradient
Reference: PMID 19029303

Subunits (9):
- DHX9 (DExH-box helicase 9): ATP-dependent RNA helicase A
- ELAVL1 (ELAV like RNA binding protein 1): ELAV-like protein 1
- HNRNPU (heterogeneous nuclear ribonucleoprotein U): Heterogeneous nuclear ribonucleoprotein U
- IGF2BP1 (insulin like growth factor 2 mRNA binding protein 1): Insulin-like growth factor 2 mRNA-binding protein 1
- RPL26 (ribosomal protein L26): Large ribosomal subunit protein uL24
- RPS6 (ribosomal protein S6): Small ribosomal subunit protein eS6
- STAU1 (staufen double-stranded RNA binding protein 1): Double-stranded RNA-binding protein Staufen homolog 1
- SYNCRIP (synaptotagmin binding cytoplasmic RNA interacting protein): Heterogeneous nuclear ribonucleoprotein Q
- YBX1 (Y-box binding protein 1): Y-box-binding protein 1

Complex: IGF2BP1 complex
The IGF2BP1 complex stabilizes the c-myc RNA by associating with the Coding Region instability Determinant (CRD).
Functions: cytoplasm; mRNA stabilization
